One subsystem of iECB_1328, a genome-scale metabolic model of Escherichia coli B str. REL606: 6 reactions and 10 genes.

1. Glutaminase, EC 6.3.5.2, 4.3.3.6, 6.3.5.5, 1.4.7.1, 6.3.5.4, 3.5.1.2, 6.3.4.2, 1.4.1.13, 3.5.1.38
   L-Glutamine + H2O → L-Glutamate + Ammonium  (periplasm)
   Genes: ansB [ECB_02787]

2. Glutamine synthetase, EC 6.3.1.2
   ATP + L-Glutamate + Ammonium → ADP + L-Glutamine + H+ + Phosphate  (cytosol)
   Genes: glnA [ECB_03755] or ycjK [ECB_01274]

3. Glutaminase, EC 6.3.5.2, 4.3.3.6, 6.3.5.5, 1.4.7.1, 6.3.5.4, 3.5.1.2, 6.3.4.2, 1.4.1.13, 3.5.1.38
   L-Glutamine + H2O → L-Glutamate + Ammonium  (cytosol)
   Genes: pabB [ECB_01782] or ybaS [ECB_00436] or yneH [ECB_01481]

4. Glutamate Decarboxylase, EC 4.1.1.15
   L-Glutamate + H+ → 4-Aminobutanoate + CO2  (cytosol)
   Genes: gadB [ECB_01451]

5. Glutamate dehydrogenase (NADP), EC 1.4.1.13, 1.4.1.3, 1.4.1.4
   L-Glutamate + H2O + NADP+ ⇌ 2-Oxoglutarate + H+ + NADPH + Ammonium  (cytosol)
   Genes: gdhA [ECB_01730]

6. Glutamate synthase (NADPH), EC 1.4.1.13
   2-Oxoglutarate + L-Glutamine + H+ + NADPH → 2 L-Glutamate + NADP+  (cytosol)
   Genes: gltB [ECB_03077] and gltD [ECB_03078]

Genes: glnA, ycjK, gadB, gdhA, pabB, ybaS, yneH, ansB, gltB, gltD

Subsystem: Glutamate Metabolism